Reaction: 1,2-dihydroxy-6-methylcyclohexa-3,5-dienecarboxylate:NAD+ oxidoreductase (decarboxylating)
KEGG reaction R05314

Equation
1,2-Dihydroxy-6-methylcyclohexa-3,5-dienecarboxylate + NAD+ <=> 2,3-Dihydroxytoluene + NADH + CO2 + H+

Compounds
  NAD+ (C00003, C21H28N7O14P2)
  NADH (C00004, C21H29N7O14P2)
  CO2 (C00011, CO2)
  H+ (C00080, H)
  2,3-Dihydroxytoluene (C02923, C7H8O2)
  1,2-Dihydroxy-6-methylcyclohexa-3,5-dienecarboxylate (C06731, C8H10O4)

Substrate-product pairs
  NAD+ / NADH (RC00001)
  2,3-Dihydroxytoluene / 1,2-Dihydroxy-6-methylcyclohexa-3,5-dienecarboxylate (RC01327)

Pathways
  Xylene degradation (map00622)
  Metabolic pathways (map01100)
  Microbial metabolism in diverse environments (map01120)
  Degradation of aromatic compounds (map01220)

Modules
  Benzoate degradation, benzoate => catechol / methylbenzoate => methylcatechol (M00551)

Enzymes
  1,2-dihydroxy-6-methylcyclohexa-3,5-dienecarboxylate dehydrogenase (EC 1.3.1.68)

Orthologs
  dihydroxycyclohexadiene carboxylate dehydrogenase (benD-xylL, K05783)

Cross-references
  RHEA: 15660
